Degradation of NMNAT2 via the PAM (SKP1-FBXO45-MYCBP2) E3 ligase complex (Human)
GO-CAM causal activity model. Organism: Homo sapiens.
Gene products: FBXO45, MYCBP2, NMNAT2, SKP1

Steps, upstream to downstream:
1. molecular function activator activity, enabled by SKP1 [PMID 29997255]
   input: FBXO45 [PMID 29997255]
   occurs in: cytoplasm [PMID 29997255]
   part of: protein K48-linked ubiquitination [PMID 29997255]
   directly positively regulates (+) step 2 (FBXO45 ubiquitin-like ligase-substrate adaptor activity) [PMID 29997255]

2. ubiquitin-like ligase-substrate adaptor activity, enabled by FBXO45 [PMID 29997255]
   input: NMNAT2 [PMID 29997255]
   occurs in: cytoplasm [PMID 29997255]
   part of: protein K48-linked ubiquitination [PMID 29997255]
   provides input for step 3 (MYCBP2 ubiquitin protein ligase activity) [PMID 29997255]

3. ubiquitin protein ligase activity, enabled by MYCBP2 [PMID 29643511]
   input: NMNAT2 [PMID 29997255]
   occurs in: cytoplasm [PMID 29997255]
   part of: protein K48-linked ubiquitination [PMID 29997255]
   directly negatively regulates (-) step 4 (NMNAT2 nicotinate-nucleotide adenylyltransferase activity) [PMID 29643511]

4. nicotinate-nucleotide adenylyltransferase activity, enabled by NMNAT2 [PMID 16118205]
   occurs in: Golgi apparatus [PMID 16118205]
   part of: axon development [PMID 30304512]